5,6,7,8-tetrahydroxy-4-oxooctanal
Homo sapiens, Comparative Toxicogenomics Database, MeSH C550995

Interactions in context:
- [PON1 protein results in increased metabolism of [Acrolein binds to Ascorbic Acid]] which results in increased chemical synthesis of 5,6,7,8-tetrahydroxy-4-oxooctanal (PMID 20353174)
- [PON2 protein results in increased metabolism of [Acrolein binds to Ascorbic Acid]] which results in increased chemical synthesis of 5,6,7,8-tetrahydroxy-4-oxooctanal (PMID 20353174)
